Pathway figure: Signaling pathways
Paper: Genetic Pathways of Aging and Their Relevance in the Dog as a Natural Model of Human Aging. Sára Sándor, et al. Front Genet. 2019;10:948. PMC6813227, F6
Automatic matches of the figure's words to Homo sapiens gene names (unchecked): IGF1, IGF1R, IRS2, TGFBR1, PDPK1, SMAD2, SMAD4, TSC1, TSC2, SIRT2, SIRT1, RHEB, RPTOR, MTOR, RPS6KB1, EIF4EBP1

Caption: Signaling pathways. This figure illustrates some of the many signaling pathways that have been connected to aging. Activating interactions are shown with arrows, while inhibiting interactions are represented by bar headed lines. (A) Almost all of the age-related signaling pathways converge on the metabolic signal integrator mTORC1 complex, which includes the mTOR kinase together with RPTOR and other proteins. mTORC1 integrates stimuli to fine-tune metabolic processes, protein synthesis, cell growth, and autophagy. Downstream targets of mTORC1 include ribosomal proteins and translation initiation factors, like RPS6KB1 and EIF4EBP1, as well as ULK1, which is an activator of autophagy. As its name indicates, mTOR is the main target of rapamycin, which inhibits its function. (B) The IGF1 signaling is considered to be the main modulator that links autophagy to aging. Upregulation of this pathway leads to repression of autophagy and activation of protein synthesis by mTOR. This pathway includes many proteins, most of which have kinase activity. The PI3K enzymes transmit the signal from the IGF1 receptor by phosphorylating phosphatidylinositol molecules in the membrane, which then activate PDPK1. From here, the signal is forwarded to AKT (also known as PKB) by phosphorylation. AKT then inhibits the function of the TSC1 and TSC2 proteins, and consequently releases RHEB from inhibition. RHEB directly binds and activates the mTORC1 complex. (C) Another signaling pathway, which acts parallel to IGF1, is the TGF-β signalization. It is implicated in cellular growth control and also in tumorigenesis and inhibits autophagy. SMAD proteins transduce the TGF-β signal to downstream targets. An important target of SMAD2/4 is the FOXO gene family. (D) FOXO transcription factors have an evolutionary conserved function in aging regulation and integrate several pathways to upregulate autophagy and inhibit mTORC1. (E) Sirtuins (SIRT1/2) act contrary to the TGF-β pathway as they upregulate FOXO and thus autophagy. Resveratrol and caloric restriction exert their anti-aging effect through the activation of sirtuins. (F) The MAPK proteins were also shown to play a role in aging by regulating FOXO. They serve as important early responsive elements of different cellular stimuli and also play a role in apoptotic cell death induction in the case of UV-light damage. (G) AMPK integrates metabolite sensing information and acts contrary to the IGF1 pathway: activation of AMPK leads to down-regulation of mTOR and activation of autophagy. AMPK is the main target of metformin. mTOR, mechanistic target of rapamycin; RPTOR, regulatory associated protein of MTOR; RPS6KB1, ribosomal protein S6 kinase, 70kD, polypeptide 1; EIF4EBP1, eukaryotic translation initiation factor 4E binding protein 1; ULK1, unc-51 like autophagy activating kinase 1; IGF1, insulin-like growth factor 1; PIK3, phosphatidylinositol-4,5-bisphosphate 3-kinase; PDPK1, 3-phosphoinositide dependent protein kinase 1; AKT, AKT serine/threonine kinase 1; TSC1, tuberous sclerosis 1; TSC2, tuberous sclerosis 2; RHEB, Ras homolog, mTORC1 binding protein b; complex 1; TGF-β, transforming growth factor β; SMAD, MAD, mothers against decapentaplegic; FOXO, forkhead box O; SIRT, sirtuin; MAPK, mitogen-activated protein kinase; AMPK, adenosine monophosphate kinase.
